tungstate/Exchange in Faecalibacterium prausnitzii
Subsystem of OptFlux repository model iFap484, a genome-scale metabolic model of Faecalibacterium prausnitzii. It holds 1 reaction.

Boundary reactions, boundary, both ways: tungstate_O4W1.